Automatic matches of the figure's words to Homo sapiens gene names (unchecked): TLR4, CXCR4, CD4, MYD88, WNK4, SP1, ICAM1, OSM, CTHRC1

Caption: Schematic representation of the upregulation of cellular proteins that control influenza viral pathogenicity. Influenza viruses directly promote the expression of many cellular proteins (red arrows) that are involved in diverse signaling pathways. Viral HA induces the expression of ICAM-1 as well as proinflammatory cytokines such as IL-6, IL-1α, IL-1β, and TNF-α in a TLR4 signaling-dependent manner. Cellular trypsin is increased upon IAV infection, which cleaves HA0 into functional structures. IAV infection increases the expression of OPN, resulting in aggravated brain damage. IAV elevates the expression of eotaxin, which mediates airway inflammatory disease. IAV activates the expression of TAK1, leading to the activation of JNK. JNK is also activated by NS1, resulting in apoptosis. IAV induces the expression of WNK4 and inhibits ENaCs, impairing fluid transport in the respiratory system. The levels of CXCR4 on CD4+ T cells are increased during IAV infection, which affects HIV infection. IAV induces the expression of MMP-13 and MMP-9 and causes atherosclerotic plaque and tissue damage, respectively. H5N1 IAV induces the phosphorylation and methylation of HIST1H1C. Viral NS1 directly induces the expression or activation of several cellular proteins such as iNOS, p53 (p-p53), CTHRC1, and TGF-β, resulting in different cellular effects that benefit the viruses. Viral PA and NA from the swine influenza virus elevate MIP-2, causing pulmonary neutrophilia. Black arrows and graphics indicate regulatory effect that are not directly caused by viral component
Paper: Positive Regulation of Cellular Proteins by Influenza Virus for Productive Infection. Jiayu Cong, et al. Int J Mol Sci. 2025 Apr;26(8). PMC12027300, F4
Pathway figure: Upregulation of cellular proteins that control influenza viral pathogenicity
